A biosynthetic gene cluster
Organism: Streptomyces kitasatoensis (NCBI taxon 97405)
Biosynthetic class: PKS
Locus: LC496468.1
Annotation: completeness unknown, quality questionable.

Genes, in cluster order
- BBM96620.1: methyltransferase
- BBM96621.1: homocysteine S-methyltransferase
- BBM96622.1: monooxygenase. predicted role: biosynthetic, additional
- BBM96623.1: hypothetical protein
- BBM96624.1: hypotheticl protein
- BBM96625.1: hypothetical protein
- BBM96626.1: bldA-regulated nucleotide binding protein
- BBM96627.1: hypothetical protein
- BBM96628.1: TetR-family transcriptional regulator. predicted role: regulatory
- BBM96629.1: hypothetical protein
- macR (BBM96630.1): 23S rRNA methyltransferase. predicted role: resistance
- lcmN (BBM96631.1): ABC transporter ATP-binding protein. predicted role: transport
- lcmK (BBM96632.1): 3-O-acetyltransferase. predicted role: biosynthetic, additional
- lcmH (BBM96633.1): O-methyltransferase. predicted role: biosynthetic, additional; domains Methyltransf_3, PCMT
- lcmBIII (BBM96634.1): mycaminosyl transferase. predicted role: biosynthetic, additional; domains MGT
- lcmBII (BBM96635.1): NDP-hexose-3,4-isomerase. predicted role: biosynthetic, additional
- lcmBI (BBM96636.1): NDP-aminohexose N-dimethyltransferase. predicted role: biosynthetic, additional
- lcmA5 (BBM96637.1): modular polyketide synthase. predicted role: biosynthetic; domain order PKS_KS(Modular-KS) - PKS_AT - PKS_KR - PKS_PP - Thioesterase
- lcmA4 (BBM96638.1): modular polyketide synthase. predicted role: biosynthetic; domain order PKS_Docking_Nterm - PKS_KS(Modular-KS) - PKS_AT - PKS_KR - PKS_PP
- lcmA3 (BBM96639.1): modular polyketide synthase. predicted role: biosynthetic; domain order PKS_Docking_Nterm - PKS_KS(Modular-KS) - PKS_AT - PKS_KR - ACP - PKS_KS(Modular-KS) - PKS_AT - PKS_DH - PKS_ER - PKS_KR - PKS_PP - PKS_Docking_Cterm
- lcmA2 (BBM96640.1): modular polyketide synthase. predicted role: biosynthetic; domain order PKS_Docking_Nterm - PKS_KS(Modular-KS) - PKS_AT - PKS_DH - PKS_KR - ACP - PKS_Docking_Cterm
- lcmA1 (BBM96641.1): modular polyketide synthase. predicted role: biosynthetic; domain order PKS_KS(Hybrid-KS) - PKS_AT - ACP - PKS_KS(Modular-KS) - PKS_AT - PKS_KR - ACP - PKS_KS(Modular-KS) - PKS_AT - PKS_DH - PKS_KR - PKS_PP - PKS_Docking_Cterm
- lcmJ (BBM96642.1): ketoreductase. predicted role: biosynthetic, additional
- lcmI (BBM96643.1): cytochrome P450 hydroxylase. predicted role: biosynthetic, additional; domains p450
- lcmCI (BBM96644.1): NDP-hexose isomerase
- lcmCII (BBM96645.1): NDP-hexose aminotransferase. predicted role: biosynthetic, additional; domain order Aminotran_1_2
- lcmCIII (BBM96646.1): glucose-1-phosphate thymidyltransferase. predicted role: biosynthetic, additional; domains NTP_transf_3
- lcmCIV (BBM96647.1): dTDP-glucose 4,6-dehydratase. predicted role: biosynthetic, additional; domain order NAD_binding_4
- lcmCV (BBM96648.1): NDP-hexose 2,3-dehydratase
- lcmL (BBM96649.1): 4''-O-acyltransferase. predicted role: biosynthetic, additional
- lcmRI (BBM96650.1): regulator for expression of lcm cluster
- lcmRII (BBM96651.1): CdaR-family transcriptional regulator
- lcmCVI (BBM96652.1): transaldolase
- lcmCVII (BBM96653.1): NDP-hexose 3,5-epimerase. predicted role: biosynthetic, additional; domains dTDP_sugar_isom
- lcmCVIII (BBM96654.1): mycarosyl transferase. predicted role: biosynthetic, additional; domains MGT
- lcmD (BBM96655.1): 3-hydroxyacyl-CoA dehydrogenase. predicted role: biosynthetic, additional
- lcmE (BBM96656.1): acyl carrier protein. predicted role: biosynthetic, additional; domain order PP-binding
- lcmF (BBM96657.1): acyl-CoA dehydrogenase. predicted role: biosynthetic, additional; domains Acyl-CoA_dh_N, Acyl-CoA_dh_M, Acyl-CoA_dh_1
- lcmG (BBM96658.1): hydrolase. predicted role: biosynthetic, additional; domain order FkbH
- lcmCIX (BBM96659.1): NDP-hexose 3-C-methyltransferase
- lcmCX (BBM96660.1): dTDP-4-keto-6-deoxy-L-hexose 2,3-reductase. predicted role: biosynthetic, additional
- lcmCXI (BBM96661.1): dTDP-4-keto-6-deoxy-L-hexose 4-reductase. predicted role: biosynthetic, additional; domains RmlD_sub_bind
- BBM96662.1: isomerase
- BBM96663.1: DNA-binding protein
- BBM96664.1: hypothetical protein
- BBM96665.1: transcriptional regulator
- BBM96666.1: sulfate adenylyltransferase, large subunit. predicted role: biosynthetic, additional
- BBM96667.1: sulfate adenylyltransferase, small subunit
- BBM96668.1: inositol monophosphatase. predicted role: biosynthetic, additional
- BBM96669.1: thioesterase. predicted role: biosynthetic, additional; domain order Thioesterase
- BBM96670.1: hypothetical protein

References: PMID 32782248

This cluster makes leucomycin (MIBiG BGC0002452).

Compounds
- leucomycin